Hes3 (MGI:MGI:104877)
GO-CAM causal activity model. Organism: Mus musculus.

Annotated activities:
- Hes3 acts causally upstream of or within regulation of neurogenesis [genetic interaction: PMID 19050759]
- Hes3 acts causally upstream of or within regulation of timing of neuron differentiation [genetic interaction: PMID 11500373]
- Hes3 acts causally upstream of or within midbrain-hindbrain boundary morphogenesis [genetic interaction: PMID 11522634]
- Hes3 acts causally upstream of or within positive regulation of transcription by RNA polymerase II (input Fgf8) [genetic interaction: PMID 11500373]
- Hes3 acts causally upstream of or within positive regulation of transcription by RNA polymerase II (input Prdm16) [genetic interaction: PMID 19050759]
- Hes3 acts causally upstream of or within negative regulation of transcription by RNA polymerase II (occurs in telencephalon; input Prdm8) [genetic interaction: PMID 19050759]
- Hes3 acts causally upstream of or within positive regulation of transcription by RNA polymerase II (input Nr4a2) [genetic interaction: PMID 11500373]
- Hes3 acts causally upstream of or within oculomotor nerve development (results in development of oculomotor nerve) [genetic interaction: PMID 11500373]
- Hes3 acts causally upstream of or within in utero embryonic development [genetic interaction: PMID 11500373]
- Hes3 acts causally upstream of or within neural tube development (results in development of neural tube) [genetic interaction: PMID 11500373]
- Hes3 acts causally upstream of or within negative regulation of transcription by RNA polymerase II (occurs in telencephalon; input Neurog2) [genetic interaction: PMID 19050759]
- Hes3 acts causally upstream of or within positive regulation of transcription by RNA polymerase II (input Pax5) [genetic interaction: PMID 11500373]
- Hes3 acts causally upstream of or within midbrain development (results in development of midbrain) [genetic interaction: PMID 11500373]
- Hes3 acts causally upstream of or within trochlear nerve development [genetic interaction: PMID 11500373]
- Hes3 acts causally upstream of or within positive regulation of transcription by RNA polymerase II (input Wnt1) [genetic interaction: PMID 11500373]
- Hes3 acts causally upstream of or within positive regulation of transcription by RNA polymerase II (input Pax2) [genetic interaction: PMID 11500373]
- Hes3 acts causally upstream of or within hindbrain morphogenesis [genetic interaction: PMID 11500373]